RHEA:49764: ethylenediaminetriacetate + FMNH2 + O2 = ethylenediaminediacetate + FMN + glyoxylate + H2O + H(+)

Left side:
- ethylenediaminetriacetate [ethylenediaminetriacetate(2−)]: CHEBI:131921; formula C8H12N2O6, charge -2; SMILES O=C([O-])CNCC[NH+](CC(=O)[O-])CC(=O)[O-]
- FMNH2 [FMNH2(2−)]: CHEBI:57618; formula C17H21N4O9P, charge -2; SMILES Cc1cc2c(cc1C)N(C[C@H](O)[C@H](O)[C@H](O)COP(=O)([O-])[O-])c1[nH]c(=O)[nH]c(=O)c1N2
- O2 [dioxygen]: CHEBI:15379; formula O2, charge 0; SMILES O=O
Right side:
- ethylenediaminediacetate [ethylenediaminediacetate(1−)]: CHEBI:131922; formula C6H11N2O4, charge -1; SMILES O=C([O-])CNCC[NH2+]CC(=O)[O-]
- FMN [FMN(3−)]: CHEBI:58210; formula C17H18N4O9P, charge -3; SMILES Cc1cc2nc3c(=O)[n-]c(=O)nc-3n(C[C@H](O)[C@H](O)[C@H](O)COP(=O)([O-])[O-])c2cc1C
- glyoxylate: CHEBI:36655; formula C2HO3, charge -1; SMILES O=CC(=O)[O-]
- H2O [water]: CHEBI:15377; formula H2O, charge 0; SMILES O
- H(+) [hydron]: CHEBI:15378; formula H, charge 1; SMILES [H+]
Reaction SMILES (left to right): O=C([O-])CNCC[NH+](CC(=O)[O-])CC(=O)[O-].CC1=C(C)C=C2C(=C1)NC1=C(NC(=O)NC1=O)N2C[C@H](O)[C@H](O)[C@H](O)COP(=O)([O-])[O-].O=O>>O=C([O-])CNCC[NH2+]CC(=O)[O-].CC1=C(C)C=C2C(=C1)/N=C1/C(=O)[N-]C(=O)N=C1N2C[C@H](O)[C@H](O)[C@H](O)COP(=O)([O-])[O-].[H]C(=O)C(=O)[O-].[H]O[H].[H+]
Status: approved, chemically balanced.
Cross-references: MetaCyc RXN-17508; KEGG R11455; MetaCyc RXN-17508
Comment: RHEA:49764 part of RHEA:40987

Literature: PMID:11157232, PMID:9683478, PMID:9371437
